Amino sugar and nucleotide sugar metabolism in Escherichia coli
Subsystem of Escherichia_coli_MG1655_HMOs (BioModels MODEL2405300001), a genome-scale metabolic model of Escherichia coli. It holds 20 reactions and 24 genes.
The model assigns no subsystems; reactions are grouped by the KEGG pathway of their KEGG reaction, so a group may be only a fragment of its pathway.

- N-Acetyl-D-glucosamine + ATP → N-Acetyl-D-glucosamine 6-phosphate + ADP + H+ in the cytosol. N-acetylglucosamine kinase (EC 2.7.1.59), encoded by NP_415637.1. Rhea 17417, 17418; KEGG R01201; MetaNetX MNXR95249.
- N-Acetyl-D-glucosamine 6-phosphate + H2O → Acetate + D-Glucosamine 6-phosphate in the cytosol. N-acetylglucosamine-6-phosphate deacetylase (EC 3.5.1.25), encoded by NP_415203.1 or NP_418748.1. Rhea 22936, 22937; KEGG R02059; MetaNetX MNXR95528.
- D-Glucosamine 6-phosphate + H2O → D-Fructose 6-phosphate + Ammonium in the cytosol. Glucosamine-6-phosphate deaminase (EC 3.5.99.6), encoded by NP_415204.1 or YP_026242.1. KEGG R00765; MetaNetX MNXR99905.
- D-Mannose 6-phosphate ⇌ D-Fructose 6-phosphate in the cytosol. Mannose-6-phosphate isomerase (EC 5.3.1.8), encoded by NP_416130.3. KEGG R01819; MetaNetX MNXR101382.
- D-Glucosamine 1-phosphate ⇌ D-Glucosamine 6-phosphate in the cytosol. Phosphoglucosamine mutase (EC 5.4.2.10), encoded by NP_417643.1. Rhea 23424, 23425; KEGG R02060; MetaNetX MNXR102526.
- N-Acetyl-D-mannosamine 6-phosphate ⇌ N-Acetyl-D-glucosamine 6-phosphate in the cytosol. N-acetylmannosamine 6-phosphate epimerase (EC 5.1.3.9), encoded by NP_417690.1. Rhea 25257, 25258; KEGG R02087; MetaNetX MNXR95804.
- N-acetylmuramate 6-phosphate + H2O → N-Acetyl-D-glucosamine 6-phosphate + D-Lactate in the cytosol. N-acetylmuramate 6-phosphate hydrolase (EC 4.2.1.126), encoded by NP_416923.1. Rhea 26410, 26411; KEGG R08555; MetaNetX MNXR95273.
- N-Acetylneuraminate → N-Acetyl-D-mannosamine + Pyruvate in the cytosol. N-Acetylneuraminate lyase (EC 4.1.3.3), encoded by NP_417692.1. Rhea 23296, 23297; KEGG R01811; MetaNetX MNXR95296.
- N-Acetyl-D-mannosamine + ATP → N-Acetyl-D-mannosamine 6-phosphate + ADP + H+ in the cytosol. N-acetyl-D-mannosamine kinase (EC 2.7.1.60), encoded by NP_417045.4 or NP_417689.4. Rhea 25253, 25254; KEGG R02705; MetaNetX MNXR95805.
- H2O + UDP-N-acetyl-D-glucosamine ⇌ N-Acetyl-D-mannosamine + H+ + UDP in the cytosol. UDP-N-acetyl-D-glucosamine 2-epimerase (Hydrolysis) (EC 3.2.1.183, 5.1.3.14, 5.1.3.7), encoded by NP_417045.4. Rhea 30683, 30684; KEGG R00414; MetaNetX MNXR105025.
- ATP + D-Galactose ⇌ ADP + Alpha-D-Galactose 1-phosphate + H+ in the cytosol. Galactokinase (EC 2.7.1.6), encoded by NP_415278.1 or NP_416549.1. Rhea 13553, 13554; KEGG R01092; MetaNetX MNXR99985.
- Alpha-D-Galactose 1-phosphate + UDPglucose ⇌ D-Glucose 1-phosphate + UDPgalactose in the cytosol. UDPglucose--hexose-1-phosphate uridylyltransferase (EC 2.7.7.12), encoded by NP_415279.1. Rhea 13989, 13990; KEGG R00955; MetaNetX MNXR143436.
- D-Glucose 1-phosphate + H+ + UTP → Diphosphate + UDPglucose in the cytosol. UTP-glucose-1-phosphate uridylyltransferase (irreversible) (EC 2.7.7.64, 2.7.7.9), encoded by NP_415752.1 or (NP_415752.1 and NP_416546.1). Rhea 19889, 19890; KEGG R00289; MetaNetX MNXR143121.
- UDPglucose ⇌ UDPgalactose in the cytosol. UDPglucose 4-epimerase (EC 5.1.3.2), encoded by NP_415280.3 or NP_416807.1. Rhea 22168, 22169; KEGG R00291; MetaNetX MNXR143428.
- ATP + D-Glucose 1-phosphate + H+ → ADPglucose + Diphosphate in the cytosol. Glucose-1-phosphate adenylyltransferase (EC 2.7.7.27), encoded by NP_417888.1. Rhea 12120, 12121; KEGG R00948; MetaNetX MNXR100243.
- ATP + D-Mannose → ADP + H+ + D-Mannose 6-phosphate in the cytosol. Hexokinase (D-mannose:ATP) (EC 2.7.1.1, 2.7.1.7), no gene assigned. Rhea 11028, 11029; KEGG R01326; MetaNetX MNXR95795.
- D-Mannose 1-phosphate ⇌ D-Mannose 6-phosphate in the cytosol. Phosphomannomutase (EC 5.4.2.8), encoded by NP_416552.1. Rhea 11140, 11141; KEGG R01818; MetaNetX MNXR101729.
- GDP + H+ + D-Mannose 1-phosphate → GDP-D-mannose + Phosphate in the cytosol. Mannose-1-phosphate guanylyltransferase (GDP) (EC 2.7.7.22), encoded by NP_416553.1. Rhea 12905, 12906; KEGG R00883; MetaNetX MNXR101376.
- Phosphoenolpyruvate + UDP-N-acetyl-D-glucosamine → Phosphate + UDP-N-acetyl-3-O-(1-carboxyvinyl)-D-glucosamine in the cytosol. UDP-N-acetylglucosamine 1-carboxyvinyltransferase (EC 2.5.1.7), encoded by NP_417656.1. Rhea 18681, 18682; KEGG R00660; MetaNetX MNXR105032.
- H+ + NADPH + UDP-N-acetyl-3-O-(1-carboxyvinyl)-D-glucosamine → NADP+ + UDP-N-acetylmuramate in the cytosol. UDP-N-acetylenolpyruvoylglucosamine reductase (EC 1.3.1.98), encoded by NP_418403.1. Rhea 12248, 12249; KEGG R03192; MetaNetX MNXR141027.